SynGO synapse annotation of Pten
Organism: Rattus norvegicus
Type: Gene Ontology causal activity model
Rationale: Neurons expressing the WT EGFP-PTEN show localization in dendritic spines. 29/5/2017 Pim - Importantly, over-expressed EGFP-PTEN shows stimulus-dependent translocation into spines. This shows this is not an over-expression artifact.. Experimental description: Primary cultures of E18 rat embryo hippocampal neurons. 28/8/2017 Pim - Species of EGFP-PTEN construct not mentioned in the paper. The corresponding author has been contacted ([e-mail address]; [e-mail address]; [e-mail address]; d.d. 28/8/2017). Author stated: Dear Pim, Sure. We used the PTEN rat sequence for this construct. Good luck with your work. Jose

Annotated activities:
1. activity of Pten [PMID 26780512]
   occurs in: postsynaptic cytosol (part of hippocampal formation) [PMID 26780512]

Gene products: Pten